MNXR170516: reaction in the MetaNetX namespace

Reaction: reduced [NADPH--hemoprotein reductase] (MNXM1090405) + O2 (MNXM735438) + ent-cassa-12,15-dien-2beta,3beta-ol (MNXM745662) = oxidized [NADPH--hemoprotein reductase] (MNXM1090406) + ent-3beta-hydroxycassa-12,15-dien-2-one (MNXM745664) + 2 H2O (WATER)
Not balanced or not checked.
Compounds:
- reduced [NADPH--hemoprotein reductase] (MNXM1090405; rheaG:11964)
- O2 (MNXM735438; chebi:15379), O2, charge 0, SMILES O=O
- ent-cassa-12,15-dien-2beta,3beta-ol (MNXM745662; chebi:138968), C20H32O2, charge 0, SMILES C=CC1=CC[C@@H]2[C@H](CC[C@@H]3C(C)(C)[C@H](O)[C@H](O)C[C@@]23C)[C@@H]1C
- oxidized [NADPH--hemoprotein reductase] (MNXM1090406; rheaG:11965)
- ent-3beta-hydroxycassa-12,15-dien-2-one (MNXM745664; chebi:138970), C20H30O2, charge 0, SMILES C=CC1=CC[C@@H]2[C@H](CC[C@@H]3C(C)(C)[C@H](O)C(=O)C[C@@]23C)[C@@H]1C
- H2O (WATER; mnx:WATER), H2O, charge 0, SMILES [H]O[H]

The same reaction in each source database:
- Rhea 55500: ent-cassa-12,15-dien-2beta,3beta-ol + reduced [NADPH--hemoprotein reductase] + O2 = ent-3beta-hydroxycassa-12,15-dien-2-one + oxidized [NADPH--hemoprotein reductase] + 2 H2O + H(+)
